Curated chemical-gene interactions, Comparative Toxicogenomics Database
Organism: Mammalia

The compound results in decreased activity of protein:
- PPARA (PMID 18812576)

Interactions in context:
- the compound inhibits the reaction [Clofibrate results in increased activity of PPARA protein] (PMID 18812576)
- the compound inhibits the reaction [Clofibrate results in increased activity of [PPARA protein binds to RXRA protein]] (PMID 18812576)
- the compound inhibits the reaction [Glucose promotes the reaction [Clofibrate results in increased activity of PPARA protein]] (PMID 18812576)
- the compound inhibits the reaction [Glucose promotes the reaction [Clofibrate results in increased activity of [PPARA protein binds to RXRA protein]]] (PMID 18812576)
- the compound results in decreased activity of [PPARA protein binds to RXRA protein] (PMID 18812576)

Compound: gedunin (MeSH C106014)
